Mn(III) 5,10,15,20-tetrakis(N-methylpyridinium-2-yl)porphyrin
Rattus norvegicus, Comparative Toxicogenomics Database, MeSH C502230

Mn(III) 5,10,15,20-tetrakis(N-methylpyridinium-2-yl)porphyrin affects the expression of mRNA:
- Nos1, Nos2 (PMID 22777123)

Mn(III) 5,10,15,20-tetrakis(N-methylpyridinium-2-yl)porphyrin affects the expression of protein:
- Nos2 (PMID 22777123)

Interactions in context:
- Mn(III) 5,10,15,20-tetrakis(N-methylpyridinium-2-yl)porphyrin inhibits the reaction [cypermethrin affects the localization of BAX protein] (PMID 25370934)
- Mn(III) 5,10,15,20-tetrakis(N-methylpyridinium-2-yl)porphyrin inhibits the reaction [[Norepinephrine co-treated with Propranolol] results in increased phosphorylation of ELK1 protein] (PMID 11880281)
- Mn(III) 5,10,15,20-tetrakis(N-methylpyridinium-2-yl)porphyrin inhibits the reaction [Hydrogen Peroxide results in increased phosphorylation of MAPK1 protein] (PMID 11880281)
- Mn(III) 5,10,15,20-tetrakis(N-methylpyridinium-2-yl)porphyrin inhibits the reaction [[Norepinephrine co-treated with Propranolol] results in increased phosphorylation of MAPK1 protein] (PMID 11880281)
- Mn(III) 5,10,15,20-tetrakis(N-methylpyridinium-2-yl)porphyrin inhibits the reaction [Vitamin K 3 results in increased phosphorylation of MAPK1 protein] (PMID 11880281)
- Mn(III) 5,10,15,20-tetrakis(N-methylpyridinium-2-yl)porphyrin inhibits the reaction [Hydrogen Peroxide results in increased phosphorylation of MAPK3 protein] (PMID 11880281)
- Mn(III) 5,10,15,20-tetrakis(N-methylpyridinium-2-yl)porphyrin inhibits the reaction [[Norepinephrine co-treated with Propranolol] results in increased phosphorylation of MAPK3 protein] (PMID 11880281)
- Mn(III) 5,10,15,20-tetrakis(N-methylpyridinium-2-yl)porphyrin inhibits the reaction [Vitamin K 3 results in increased phosphorylation of MAPK3 protein] (PMID 11880281)
- Mn(III) 5,10,15,20-tetrakis(N-methylpyridinium-2-yl)porphyrin inhibits the reaction [cypermethrin promotes the reaction [SNCA protein binds to SNCA protein]] (PMID 25370934)
- Mn(III) 5,10,15,20-tetrakis(N-methylpyridinium-2-yl)porphyrin inhibits the reaction [cypermethrin results in increased expression of SNCA protein] (PMID 25370934)

Effects on cell and tissue processes:
- Mn(III) 5,10,15,20-tetrakis(N-methylpyridinium-2-yl)porphyrin inhibits the reaction [cypermethrin results in decreased cell population proliferation], in Substantia Nigra, Neurons (PMID 25370934)
- Mn(III) 5,10,15,20-tetrakis(N-methylpyridinium-2-yl)porphyrin inhibits the reaction [cypermethrin results in increased lipid catabolic process], in Substantia Nigra, Neurons (PMID 25370934)
- Mn(III) 5,10,15,20-tetrakis(N-methylpyridinium-2-yl)porphyrin inhibits the reaction [cypermethrin results in decreased NADH dehydrogenase (ubiquinone) activity], in Substantia Nigra, Neurons (PMID 25370934)
